Curated chemical-gene interactions, Comparative Toxicogenomics Database
Organism: Diopatra neapolitana

Effects on cell and tissue processes:
- [sodium arsenate affects glutathione metabolic process] which results in decreased abundance of the compound, in Tissues (PMID 27349727)

Compound: Glutathione (MeSH D005978)
